Glyoxylate and dicarboxylate metabolism in Sungouiella intermedia
Subsystem of sintGEM, a genome-scale metabolic model of Sungouiella intermedia. It holds 29 reactions and 18 genes.

1. acetyl-CoA C-acetyltransferase (r_0103), EC 2.3.1.9
   2 acetyl-CoA <-> acetoacetyl-CoA + CoA  (cytoplasm)
   Genes: YPL028W [Seq_639]

2. acetyl-CoA C-acetyltransferase (r_0104), EC 2.3.1.9
   2 acetyl-CoA <-> acetoacetyl-CoA + CoA  (mitochondrion)
   Genes: YPL028W [Seq_639]

3. catalase (r_0256), EC 1.11.1.6
   2 hydrogen peroxide -> 2 H2O + oxygen  (peroxisome)
   Genes: YDR256C [Seq_5520]
   Evidence: PMID 9931255

4. citrate to cis-aconitate(3-), cytoplasmic (r_0303), EC 4.2.1.3
   citrate <-> cis-aconitate + H2O  (cytoplasm)
   Genes: YJL200C [Seq_194] or YJL200C [Seq_5163]
   Evidence: PMID 15975908

5. cis-aconitate(3-) to isocitrate (r_2305), EC 4.2.1.3
   cis-aconitate + H2O <-> isocitrate  (cytoplasm)
   Genes: YJL200C [Seq_194] or YJL200C [Seq_5163]
   Evidence: PMID 15975908

6. isocitrate lyase (r_0662), EC 4.1.3.1, 4.1.3.30
   isocitrate -> glyoxylate + succinate  (cytoplasm)
   Genes: YER065C [Seq_1208]

7. alanine glyoxylate aminotransferase (r_0156), EC 2.6.1.44
   glyoxylate + L-alanine -> L-glycine + pyruvate  (cytoplasm)
   Genes: YFL030W [Seq_3693]

8. glycine hydroxymethyltransferase (r_0502), EC 2.1.2.1
   L-serine + THF <-> 5,10-methylenetetrahydrofolate + H2O + L-glycine  (cytoplasm)
   Genes: YBR263W [Seq_1741] or YBR263W [Seq_2799]
   Evidence: PMID 8852837

9. malate synthase (r_0716), EC 2.3.3.9
   acetyl-CoA + glyoxylate + H2O -> (S)-malate + CoA + H+  (cytoplasm)
   Genes: YNL117W [Seq_1577] or YNL117W [Seq_2236]

10. formate dehydrogenase (r_0445), EC 1.2.1.2
   formate + NAD -> CO2 + NADH  (cytoplasm)
   Genes: YOR388C [Seq_1471]

11. glutamine synthetase (r_0476), EC 6.3.1.2
   ammonium + ATP + L-glutamate -> ADP + H+ + L-glutamine + phosphate  (cytoplasm)
   Genes: YPR035W [Seq_2901]
   Evidence: PMID 9611819

12. glycine hydroxymethyltransferase (r_0503), EC 2.1.2.1
   L-serine + THF <-> 5,10-methylenetetrahydrofolate + H2O + L-glycine  (mitochondrion)
   Genes: YBR263W [Seq_1741] or YBR263W [Seq_2799]
   Evidence: PMID 22672422, 8852837

13. glycine cleavage system (r_0501), EC 1.4.4.2, 1.8.1.4, 2.1.2.10
   L-glycine + NAD + THF -> 5,10-methylenetetrahydrofolate + ammonium + CO2 + NADH  (mitochondrion)
   Genes: YAL044C [Seq_3000] and YDR019C [Seq_5046] and YFL018C [Seq_5119] and YMR189W [Seq_1684]

14. glycine-cleavage complex (lipoamide) (r_0504), EC 1.4.4.2, 1.8.1.4, 2.1.2.10
   H+ + L-glycine + lipoamide -> CO2 + S(8)-aminomethyldihydrolipoamide  (mitochondrion)
   Genes: YAL044C [Seq_3000] and YDR019C [Seq_5046] and YFL018C [Seq_5119] and YMR189W [Seq_1684]

15. glycine-cleavage system (lipoamide) (r_0509), EC 1.4.4.2, 1.8.1.4, 2.1.2.10
   S(8)-aminomethyldihydrolipoamide + THF -> 5,10-methylenetetrahydrofolate + ammonium + dihydrolipoamide  (mitochondrion)
   Genes: YAL044C [Seq_3000] and YDR019C [Seq_5046] and YFL018C [Seq_5119] and YMR189W [Seq_1684]

16. glycine-cleavage complex (lipoamide) (r_0505), EC 1.2.4.2, 1.4.4.2, 1.8.1.4, 2.1.2.10, 2.3.1.61
   dihydrolipoamide + NAD -> H+ + lipoamide + NADH  (mitochondrion)
   Genes: (YAL044C [Seq_3000] and YDR019C [Seq_5046] and YFL018C [Seq_5119] and YMR189W [Seq_1684]) or (YDR148C [Seq_3016] and YFL018C [Seq_5119] and YIL125W [Seq_4922])

17. oxoglutarate dehydrogenase (lipoamide) (r_0832), EC 1.2.4.2, 1.8.1.4, 2.3.1.61
   2-oxoglutarate + H+ + lipoamide -> CO2 + S(8)-succinyldihydrolipoamide  (mitochondrion)
   Genes: YDR148C [Seq_3016] and YFL018C [Seq_5119] and YIL125W [Seq_4922]
   Evidence: PMID 10224250

18. oxoglutarate dehydrogenase (dihydrolipoamide S-succinyltransferase) (r_0831), EC 1.2.4.2, 1.8.1.4, 2.3.1.61
   CoA + S(8)-succinyldihydrolipoamide -> dihydrolipoamide + succinyl-CoA  (mitochondrion)
   Genes: YDR148C [Seq_3016] and YFL018C [Seq_5119] and YIL125W [Seq_4922]
   Evidence: PMID 2178788

19. glycine-cleavage complex (lipoylprotein) (r_0506), EC 1.4.4.2, 1.8.1.4, 2.1.2.10
   H+ + L-glycine + lipoylprotein -> CO2 + S(8)-aminomethyldihydrolipoylprotein  (mitochondrion)
   Genes: YAL044C [Seq_3000] and YDR019C [Seq_5046] and YFL018C [Seq_5119] and YMR189W [Seq_1684]

20. glycine-cleavage complex (lipoylprotein) (r_0507), EC 1.4.4.2, 1.8.1.4, 2.1.2.10
   S(8)-aminomethyldihydrolipoylprotein + THF -> 5,10-methylenetetrahydrofolate + ammonium + dihydrolipoylprotein  (mitochondrion)
   Genes: YAL044C [Seq_3000] and YDR019C [Seq_5046] and YFL018C [Seq_5119] and YMR189W [Seq_1684]

21. glycine-cleavage complex (lipoylprotein) (r_0508), EC 1.4.4.2, 1.8.1.4, 2.1.2.10
   dihydrolipoylprotein + NAD -> H+ + lipoylprotein + NADH  (mitochondrion)
   Genes: YAL044C [Seq_3000] and YDR019C [Seq_5046] and YFL018C [Seq_5119] and YMR189W [Seq_1684]

22. malate dehydrogenase (r_0713), EC 1.1.1.37
   (S)-malate + NAD <-> H+ + NADH + oxaloacetate  (mitochondrion)
   Genes: YKL085W [Seq_4455]
   Evidence: PMID 9175438

23. citrate synthase (r_0300), EC 2.3.3.1
   acetyl-CoA + H2O + oxaloacetate -> citrate + CoA + H+  (mitochondrion)
   Genes: YNR001C [Seq_3526]
   Evidence: PMID 9140965

24. citrate to cis-aconitate(3-) (r_0302), EC 4.2.1.3
   citrate <-> cis-aconitate + H2O  (mitochondrion)
   Genes: YJL200C [Seq_194] or YJL200C [Seq_5163]
   Evidence: PMID 21623372

25. cis-aconitate(3-) to isocitrate (r_0280), EC 4.2.1.3
   cis-aconitate + H2O <-> isocitrate  (mitochondrion)
   Genes: YJL200C [Seq_194] or YJL200C [Seq_5163]
   Evidence: PMID 21623372

26. malate synthase (r_0717), EC 2.3.3.9
   acetyl-CoA + glyoxylate + H2O -> (S)-malate + CoA + H+  (peroxisome)
   Genes: YNL117W [Seq_1577] or YNL117W [Seq_2236]
   Evidence: PMID 11846793

27. malate dehydrogenase, peroxisomal (r_0715), EC 1.1.1.37
   (S)-malate + NAD <-> H+ + NADH + oxaloacetate  (peroxisome)
   Genes: YDL078C [Seq_1274]
   Evidence: PMID 9175438

28. citrate synthase, peroxisomal (r_0301), EC 2.3.3.16
   acetyl-CoA + H2O + oxaloacetate -> citrate + CoA + H+  (peroxisome)
   Genes: YNR001C [Seq_3526]
   Evidence: PMID 10587442

29. tetrahydrofolate aminomethyltransferase (r_1030), EC 1.4.4.2, 1.8.1.4, 2.1.2.10
   5,10-methenyl-THF + H2O -> 5-formyltetrahydrofolic acid + H+  (mitochondrion)
   Genes: YAL044C [Seq_3000] and YDR019C [Seq_5046] and YFL018C [Seq_5119] and YMR189W [Seq_1684]

Genes: YPL028W, YFL030W, YDR256C, YJL200C, YNR001C, YOR388C, YPR035W, YAL044C, YDR019C, YFL018C, YMR189W, YBR263W, YDR148C, YIL125W, YER065C, YKL085W, YDL078C, YNL117W